# Rv2642 regulon

Organism: Mycobacterium tuberculosis H37Rv
Source: Abasy Atlas

Targets (15):
- eccD5, ESX-5 type VII secretion system protein EccD: weak evidence
- Rv1636, iron-regulated universal stress protein: weak evidence
- yrbE1A, membrane protein: weak evidence
- Rv1635c, mannosyltransferase: weak evidence
- Rv0485, transcriptional regulator: weak evidence
- pks3, polyketide beta-ketoacyl synthase: weak evidence
- vapB49, antitoxin VapB45: weak evidence
- Rv0140, hypothetical protein: weak evidence
- Rv0309, hypothetical protein: weak evidence
- panD, aspartate 1-decarboxylase: weak evidence
- fadE23, acyl-CoA dehydrogenase FadE23: weak evidence
- Rv0219, transmembrane protein: weak evidence
- lpqY, trehalose ABC transporter substrate-binding lipoprotein LpqY: weak evidence
- vapB46, antitoxin VapB46: weak evidence
- Rv0095c, hypothetical protein: weak evidence

Regulator gene: ArsR family transcriptional regulator
